# ITGB2
Type: protein
Organism: Homo sapiens
Identifier: P05107
Protein name: Integrin beta-2

Curated causal relations that act on it:
Kindlin (protein family: FERMT3, FERMT2, FERMT1) up-regulates the activity of ITGB2 by binding.
  Evidence (PMID 29544897; Homo sapiens): Kindlins bind with β-integrin cytoplasmic tails and execute broad biological functions including directed cell migration, proliferation, differentiation and survival.

TLN1 (Talin-1) up-regulates the activity of ITGB2 by binding.
  Evidence (PMID 19118207; Mus musculus, blood platelet): Over the past 10 years, the binding of talin to the cytoplasmic tail of integrin-β subunits has been established to have a key role in integrin activation. Binding of the phosphotyrosinebinding (PTB)-domain-like subdomain of the protein 4.1, ezrin, radixin, moesin (FERM) domain of talin to the conserved WxxxNP(I/L)Y motif of the β-integrin tail permits additional weaker interactions between talin and the membrane-proximal region of the tail that trigger integrin activation, probably through the disruption of inhibitory interactions between α- and β-subunit cytoplasmic tails.

JAK2 (Tyrosine-protein kinase JAK2) up-regulates the activity of ITGB2 by phosphorylation.
  Evidence (PMID 25624455; Homo sapiens): PTKs of the JAK and SRC families have a regulatory role in LFA-1 affinity triggering, with JAKs showing a positive role (3), whereas SRCs possibly have a negative role.

PRKCD (Protein kinase C delta type) up-regulates the activity of ITGB2 by phosphorylation at Thr758 (NPLFKSAtTTVMNPK).
  Evidence (PMID 11700305; Homo sapiens, T-lymphocyte): We identify catalytic domain fragments of protein kinase c (pkc) delta and pkcbetai/ii as the major protein kinases in leukocyte extracts that phosphorylate a peptide corresponding to the cytoplasmic tail of the integrin cd18 chain. The sites phosphorylated in vitro were identified as ser-745 and thr-758. Pkc-mediated phosphorylation of cd18 after cell stimulation could lead to the recruitment of 14-3-3 proteins to the activated integrin, which may play a role in regulating its adhesive state or ability to signal.

PRKCD (Protein kinase C delta type) up-regulates ITGB2 by phosphorylation at Thr758 (NPLFKSAtTTVMNPK).
  Evidence (PMID 18550856; Homo sapiens, T-lymphocyte): In this study, we present evidence that pkc isoforms are the major protein kinases that phosphorylate the c terminus of the integrin cd18 chain in leukocytes. Ser-745 is identified as a novel phosphorylation site in the integrin cytoplasmic domain. Additionally, we show that a thr-758-phosphorylated integrin peptide can interact with 14-3-3 proteins in leukocyte lysates

PTPRG (Receptor-type tyrosine-protein phosphatase gamma) down-regulates the activity of ITGB2 (indirect).
  Evidence (PMID 25624455; Homo sapiens): PTPRG activation inhibits chemoattractant induced LFA-1 affinity triggering and mediated adhesion in human primary monocytes.we show that PTPRG is a novel negative regulator of LFA-1 high-affinity-state triggering and mediated arrest by chemoattractants in human primary monocytes. Notably, PTKs of the JAK and SRC families have a regulatory role in LFA-1 affinity triggering, with JAKs showing a positive role (3), whereas SRCs possibly have a negative role (37). In our context, SRC appears inhibited by PTPRG activation (Table I), thus making it unlikely that the antiadhesive effect of PTPRG is mediated by SRC activation.

DOK1 (Docking protein 1) down-regulates the activity of ITGB2 by binding.
  Evidence (PMID 19118207; Homo sapiens): Integrins also bind to many PTBdomain-containing proteins (Calderwood et al., 2003) – including Dok1 and integrincytoplasmic-domain-associated protein 1 (ICAP1) – and these can compete with talin for binding to integrin and so can impair activation

ITGB1BP1 (Integrin beta-1-binding protein 1) down-regulates the activity of ITGB2 by binding.
  Evidence (PMID 19118207; Homo sapiens): Integrins also bind to many PTBdomain-containing proteins (Calderwood et al., 2003) – including Dok1 and integrincytoplasmic-domain-associated protein 1 (ICAP1) – and these can compete with talin for binding to integrin and so can impair activation

SRC (Proto-oncogene tyrosine-protein kinase Src) down-regulates the activity of ITGB2 by phosphorylation.
  Evidence (PMID 25624455; Homo sapiens, monocyte): PTKs of the JAK and SRC families have a regulatory role in LFA-1 affinity triggering, with JAKs showing a positive role (3), whereas SRCs possibly have a negative role.

PRKCA (Protein kinase C alpha type) acts, with unknown effect, on ITGB2 by phosphorylation at Thr758 (NPLFKSAtTTVMNPK), Thr760 (LFKSATTtVMNPKFA).
  Evidence (PMID 11700305; Homo sapiens, leukocyte): Here, we identify catalytic domain fragments of protein kinase C (PKC) delta and PKCbetaI/II as the major protein kinases in leukocyte extracts that phosphorylate a peptide corresponding to the cytoplasmic tail of the integrin CD18 chain. The sites phosphorylated in vitro were identified as Ser-745 and Thr-758. PKCalpha and PKCeta also phosphorylated these residues, and PKCalpha additionally phosphorylated Thr-760. Ser-745, a novel site, was shown to become phosphorylated in T cells in response to phorbol ester stimulation.  

PRKCB (Protein kinase C beta type) acts, with unknown effect, on ITGB2 by phosphorylation at Ser745 (FEKEKLKsQWNNDNP), Thr758 (NPLFKSAtTTVMNPK).
  Evidence (PMID 11700305; Homo sapiens): Here, we identify catalytic domain fragments of protein kinase C (PKC) delta and PKCbetaI/II as the major protein kinases in leukocyte extracts that phosphorylate a peptide corresponding to the cytoplasmic tail of the integrin CD18 chain. The sites phosphorylated in vitro were identified as Ser-745 and Thr-758. PKCalpha and PKCeta also phosphorylated these residues, and PKCalpha additionally phosphorylated Thr-760. Ser-745, a novel site, was shown to become phosphorylated in T cells in response to phorbol ester stimulation.  

PRKCD (Protein kinase C delta type) acts, with unknown effect, on ITGB2 by phosphorylation at Ser745 (FEKEKLKsQWNNDNP), Thr758 (NPLFKSAtTTVMNPK).
  Evidence (PMID 11700305; Homo sapiens, leukocyte): Here, we identify catalytic domain fragments of protein kinase C (PKC) delta and PKCbetaI/II as the major protein kinases in leukocyte extracts that phosphorylate a peptide corresponding to the cytoplasmic tail of the integrin CD18 chain. The sites phosphorylated in vitro were identified as Ser-745 and Thr-758. PKCalpha and PKCeta also phosphorylated these residues, and PKCalpha additionally phosphorylated Thr-760. Ser-745, a novel site, was shown to become phosphorylated in T cells in response to phorbol ester stimulation.  

PRKCH (Protein kinase C eta type) acts, with unknown effect, on ITGB2 by phosphorylation at Ser745 (FEKEKLKsQWNNDNP), Thr758 (NPLFKSAtTTVMNPK).
  Evidence (PMID 11700305; Homo sapiens, leukocyte): Here, we identify catalytic domain fragments of protein kinase C (PKC) delta and PKCbetaI/II as the major protein kinases in leukocyte extracts that phosphorylate a peptide corresponding to the cytoplasmic tail of the integrin CD18 chain. The sites phosphorylated in vitro were identified as Ser-745 and Thr-758. PKCalpha and PKCeta also phosphorylated these residues, and PKCalpha additionally phosphorylated Thr-760. Ser-745, a novel site, was shown to become phosphorylated in T cells in response to phorbol ester stimulation.  